Regulon: rtcR regulon
Species: Escherichia coli str. K-12 substr. MG1655
Database: Abasy Atlas
Regulator gene: b3422, DNA-binding transcriptional activator RtcR

Activated targets (2):
- rtcB (b3421), RNA ligase: strong evidence
- rtcA (b4475), RNA 3'-terminal phosphate cyclase: strong evidence
